6,2',4'-trimethoxyflavone
organism not stated, Comparative Toxicogenomics Database, MeSH C546607

Interactions in context:
- 6,2',4'-trimethoxyflavone binds to and results in decreased activity of AHR protein (PMID 24355420)
